A KEGG ortholog group

Functional classification
- KEGG Orthology (KO) > Brite Hierarchies > Protein families: signaling and cellular processes > Two-component system
- Two-component system > Other families > Unclassified

This ortholog is two-component system, response regulator.
KEGG ortholog K02485
Symbol: rssB, hnr

Genes in model organisms
- Escherichia coli K-12 MG1655: rssB
- Synechocystis sp. PCC 6803: slr1982

Cross-references
- COG: COG2197
- GO: 0000156

References
- Muffler A et al. The response regulator RssB controls stability of the sigma(S) subunit of RNA polymerase in Escherichia coli. EMBO J 15:1333-9 (1996) PMID:8635466
